# DhcR, transcriptional regulator (dhcR, PA1998)

Organism: Pseudomonas aeruginosa PAO1
Location: Cytoplasmic
General function: regulation of transcription, DNA-templated, positive regulation of catabolic process
Specific function: sequence-specific DNA binding transcription factor activity

## Gene Ontology
Function: sequence-specific DNA binding transcription factor activity
Process: regulation of transcription, DNA-templated; positive regulation of catabolic process